D-ribose degradation in Chromobacterium violaceum (strain ATCC 12472 / DSM 30191 / JCM 1249 / CCUG 213 / NBRC 12614 / NCIMB 9131 / NCTC 9757 / MK)

Class: Carbohydrate metabolism

Sub-pathway: D-ribose 5-phosphate from beta-D-ribopyranose
Step 1 of 2: D-ribose pyranase, gene rbsD (CV_3019), UniProt Q7NTN5, EC 5.4.99.62
  beta-D-ribopyranose = beta-D-ribofuranose [RHEA:25432]
  Location: Cytoplasm
  Function: Catalyzes the interconversion of beta-pyran and beta-furan forms of D-ribose.
  Evidence for the pathway: by sequence model
